SynGO synapse annotation of Dtnbp1
GO-CAM causal activity model. Organism: Mus musculus.
Rationale: This paper used the Sandy (sdy) mouse mutant that is defective in the Dysbindin-1 gene. Fig 1 shows that the amperomerty release kinetics (especially half-hight duration) of vesicles from sdy chromaffin cells are slower, and this is restored by reintroducing Dysbindin-1 in Fig 2, denatured Dysbindin does not show this effect. Fig 4 shows that these slow kinetics are also observed in hippocampal CA1 synapses, both on spontaneous events and evoked responses. Furthermore the RRP in chromaffin cells was also reduced, indicating that neurotransmitter secretion is affected in both models.. Experimental description: M&M: "The sdy mutant and control DBA/2J mice (WT) were originally obtained from the Jackson Laboratory,"

Annotated activities:
1. activity of Dtnbp1 [cell-based assay, electrophysiology assay, knockout, patch-clamp recording: PMID 18504299]
   part of: regulation of synaptic vesicle exocytosis (occurs in glutamatergic synapse (part of hippocampal formation)) [PMID 18504299]

2. activity of Dtnbp1 [cell-based assay, electrophysiology assay, knockout, patch-clamp recording: PMID 18504299]
   part of: regulation of synaptic vesicle exocytosis (occurs in Schaffer collateral - CA1 synapse) [PMID 18504299]

Gene products: Dtnbp1